Organism: Carboxydothermus hydrogenoformans (strain ATCC BAA-161 / DSM 6008 / Z-2901)

Member: GTP 3',8-cyclase, gene moaA (CHY_0802), UniProt Q3ADX8, EC 4.1.99.22
  GTP + AH2 + S-adenosyl-L-methionine = (8S)-3',8-cyclo-7,8-dihydroguanosine 5'-triphosphate + 5'-deoxyadenosine + L-methionine + A + H(+) [RHEA:49576]
  Cofactors: [4Fe-4S] cluster
  Evidence for the pathway: by sequence model
Member: Cyclic pyranopterin monophosphate synthase, gene moaC (CHY_0803), UniProt Q3ADX7, EC 4.6.1.17
  (8S)-3',8-cyclo-7,8-dihydroguanosine 5'-triphosphate = cyclic pyranopterin phosphate + diphosphate [RHEA:49580]
  Evidence for the pathway: by sequence model

Pathway: molybdopterin biosynthesis (cofactor biosynthesis) in Carboxydothermus hydrogenoformans (strain ATCC BAA-161 / DSM 6008 / Z-2901).
